malic acid
Columbidae, Comparative Toxicogenomics Database, MeSH C030298

Interactions in context:
- malic acid binds to [ME1 protein binds to manganese chloride binds to NADP] (PMID 7356971)
- [malic acid co-treated with manganese chloride co-treated with NADP] binds to and results in increased activity of ME1 protein (PMID 7356971)
- [malic acid co-treated with manganese chloride co-treated with NADP] inhibits the reaction [Oxalic Acid binds to ME1 protein] (PMID 7356971)
- [malic acid co-treated with manganese chloride] promotes the reaction [NADP binds to ME1 protein] (PMID 7356971)
